Organism: Escherichia coli (strain 55989 / EAEC)

Sub-pathway: D-glyceraldehyde 3-phosphate and glycerone phosphate from D-tagatose 6-phosphate
Step 2 of 2: D-tagatose-1,6-bisphosphate aldolase subunit GatY, gene gatY (EC55989_2351), UniProt B7L9W7, EC 4.1.2.40
  D-tagatofuranose 1,6-bisphosphate = D-glyceraldehyde 3-phosphate + dihydroxyacetone phosphate [RHEA:22948]
  Cofactors: Zn(2+)
  Evidence for the pathway: by sequence model
Step 2 of 2: D-tagatose-1,6-bisphosphate aldolase subunit KbaY, gene kbaY (EC55989_3557), UniProt B7LH72, EC 4.1.2.40
  D-tagatofuranose 1,6-bisphosphate = D-glyceraldehyde 3-phosphate + dihydroxyacetone phosphate [RHEA:22948]
  Cofactors: Zn(2+)
  Evidence for the pathway: by sequence model
Step 2 of 2: D-tagatose-1,6-bisphosphate aldolase subunit KbaZ, gene kbaZ (EC55989_3550), UniProt B7LH67
  Function: Component of the tagatose-1,6-bisphosphate aldolase KbaYZ that is required for full activity and stability of the Y subunit. Could have a chaperone-like function for the proper and stable folding of KbaY. When expressed alone, KbaZ does not show any aldolase activity.
  Evidence for the pathway: by sequence model

Pathway: D-tagatose 6-phosphate degradation (carbohydrate metabolism) in Escherichia coli (strain 55989 / EAEC).
